Text mining of the figure suggests these Homo sapiens genes: CGAS, TRAF6, USP21, TBK1, IRF3, BAX, TRIM13

Caption: The downstream effects of the ubiquitination process in the cGAS-STING pathway. Affects NF-κB signaling pathway: Gelsevirine affects STING/NF-κB by promoting ubiquitinated degradation of STING and Gn by blocking ubiquitinated activation of STING; affects IRF3/IRF7 signaling pathway: TRAF6 ubiquitinates or USP21 deubiquitinates STING to activate or maintain STING stability, promoting downstream activation of IRF3 and IRF7; affects autophagy: p62 mediates ubiquitination of cGAS and autophagic degradation of STING; affects ER Stress: STING acts as a mediator of ER Stress, and ubiquitination of STING by TRIM13 leads to STING degradation. Image created with BioRender.com, with permission
Paper: The role of cGAS-STING pathway ubiquitination in innate immunity and multiple diseases. Chunyan Deng, et al. Front Immunol. 2025;16(NA). PMC11868049, F2
Pathway figure: Downstream effects of the ubiquitination process in the cGAS-STING pathway
